The prolactin signaling network in NetSlim
A pathway map of prolactin signaling. Aneesha Radhakrishnan, et al. J Cell Commun Signal. 2012 Aug;6(3):169-173. PMC3421022, Fig. 1

Schematic representation of the prolactin signaling network in NetSlim. Prolactin signaling pathway represents a set of reactions induced by the binding of prolactin to the prolactin receptor. Multiple colors differentiate protein-protein interactions, enzyme-catalysis events and translocation reactions in the pathway. The major downstream signaling modules that are activated include JAK/STAT, RAS/RAF/MAPK, PI3-Kinase/AKT and RAC signaling

Text mining of the figure suggests these Homo sapiens genes: PPIB, PRL, CTSD, PRLR, ITGB1, SIRPA, CISH, YWHAZ, YWHAG, JAK1, ZAP70, TEC, SOCS3, SRC, SOCS2, SOCS1, NEK3, IRS1, PPIA, AGAP2, STAT1, CBL, SHC1, SOS1, JAK2, RAC1, PIK3R1, PIK3R2, HRAS, GRB2, PIK3CA, PAK1, GAB2, NFKB1, RAF1, RELA, PXN, AKT1, FLNA, MAP2K1, MAPK8, CASP3, MTOR, MAPK9, MAPK1, MAPK3, MAPK14, RPS6, PIAS3, ELK1, JUN, MYC, FOS, NOS2
